Kinase: Pik3ca (phosphatidylinositol-4,5-bisphosphate 3-kinase catalytic subunit alpha)
Species: Mus musculus
Database: PhosphoSitePlus kinase-substrate dataset
Notation: residue and position, then seven residues on each side, with modifiable residues in lower case

Substrates (2):
- Ceacam1 (CEA cell adhesion molecule 1): Y515 PRAtETVysEVkKK_ (in vivo)
- Akt1 (Akt serine/threonine kinase 1): T308 KDGAtMKtFCGtPEy in Pkinase (in vivo, human kinase)
